PI3K/AKT pathway and HER2-targeted therapy resistance
Activation of PI3K/AKT/mTOR Pathway Causes Drug Resistance in Breast Cancer. Chao Dong, et al. Front Pharmacol. 2021;12:628690. PMC8005514, F3

PI3K/AKT pathway and HER2-targeted therapy resistance. High expression of the HER2 truncated mutant (p95-HER2), the most common form of HER2 structural change, is related to HER2-targeted therapy resistance through activating the PI3K/AKT pathway. Trastuzumab treatment increases HER3 expression and leads to PI3K/AKT activation along with subsequent resistance to anti-HER2 therapy. Additionally, PI3KCA mutations, PTEN loss or both, also contribute to PI3K activation and then promote cell proliferation along with resistance to HER2-targeted therapy.

Possible Homo sapiens genes, matched automatically to the figure's text: IGF1R, MUC4, PTEN, MTOR
